Different regulation of DSB repair pathways in somatic cells and XY body
Double-strand break repair on sex chromosomes: challenges during male meiotic prophase. Lin-Yu Lu, et al. Cell Cycle. 2015;14(4):516-525. PMC4614871, F3

Different regulation of DSB repair pathways in somatic cells and XY body. (A) In response to double-strand breaks after ionizing radiation in somatic cells, histone H2AX is phosphorylated redundantly by ATM, ATR, and DNAPK and recruits MDC1 and RNF8. RNF8 and its partner RNF168 promote protein ubiquitination on histone H2AX, H2A, and other substrates. The ubiquitin signals recruits a numbers of proteins to DSB sites including RAD18, 53BP1, and BRCA1-A complex, which facilitates the loading of RAD51 to replace RPA on single-stranded DNA. RAD51 then promotes strand invasion and HR repair. ATR and its activator TopBP1 participate in a unique pathway that is important for the HR repair during replication stress. Proteins not discussed in this review are omitted for simplicity. (B) In the XY body, H2AX is mainly phosphorylated by ATR. H2AX-MDC1-RNF8-dependent protein ubiquitination regulates the recruitment of RAD18 and 53BP1 to chromosome loops, but not the recruitment of BRCA1-A complex and RAD51 at chromosome axes.

Possible Homo sapiens genes, matched automatically to the figure's text: ATM, H2AX, ATR, RNF168, MDC1, TOPBP1, RNF8, BRCA1, RAD18, RAD51, NIN
